Regulon: citB regulon
Species: Bacillus subtilis subsp. subtilis str. 168
Database: Abasy Atlas
Regulator gene: BSU18000, aconitate hydratase (bifunctional aconitase)

Activated targets (4):
- citZ (BSU29140), citrate synthase 2: weak evidence
- gerE (BSU28410), spore germination protein GerE: weak evidence
- icd (BSU29130), isocitrate dehydrogenase: weak evidence
- mdh (BSU29120), malate dehydrogenase: weak evidence

Targets with no stated sign (4):
- qoxA (BSU38170), quinol oxidase subunit 2: weak evidence
- qoxC (BSU38150), quinol oxidase subunit 3: weak evidence
- qoxD (BSU38140), quinol oxidase subunit 4: weak evidence
- qoxB (BSU38160), quinol oxidase subunit 1: weak evidence
